Regulon: mini-ykkC regulon
Species: Vibrio cholerae O1 biovar eltor str. N16961
Database: RegPrecise 3
Biological process: Multidrug resistance
Regulator family: RF01068
Regulog: mini-ykkC - Vibrionales
Regulator type: RNA regulatory element
Size: 1 genes in 1 operons
Method: comparative genomics reconstruction; positions are relative to the first gene's start codon

Regulated operons:
Operon ykkC
  Element: AGTGAGGACGACCTC... at -63 (score 47.8)
  ykkC (VC1393): Quaternary ammonium compound-resistance protein sugE
